Target: TTYH3
Organism: Homo sapiens
Identifier: Q9C0H2
Protein name: Protein tweety homolog 3

Regulation collected from pathway and interaction resources:
1. NEDD4L (E3 ubiquitin-protein ligase NEDD4-like) inhibits TTYH3 [SIGNOR; PMID 18577513]

Intercellular roles and location: cell surface, extracellular, intracellular, ion channel, plasma membrane, plasma membrane transmembrane, transmembrane, transporter